DNA IR-damage and cellular response via ATR (part 2 of 4)
Homo sapiens pathway, WikiPathways WP4016
Classified as: altered double-strand DNA repair pathway; G2/M checkpoint pathway; G1/S DNA damage checkpoint pathway; ATM and Rad3-related (ATR) signaling pathway; Seckel syndrome; altered single-strand DNA repair pathway; skin cancer; cancer

- Jang YJ et al. (2002) Phosphorylation of threonine 210 and the role of serine 137 in the regulation of mammalian polo-like kinase. J Biol Chem. PMID 12207013
- Nakamura A et al. (2010) Mitotic phosphorylation of Aki1 at Ser208 by cyclin B1-Cdk1 complex. Biochem Biophys Res Commun. PMID 20171170
- Ciccia A et al. (2009) The SIOD disorder protein SMARCAL1 is an RPA-interacting protein involved in replication fork restart. Genes Dev. PMID 19793862
- Rajendra R et al. (2004) Topors functions as an E3 ubiquitin ligase with specific E2 enzymes and ubiquitinates p53. J Biol Chem. PMID 15247280
- Mochan TA et al. (2003) 53BP1 and NFBD1/MDC1-Nbs1 function in parallel interacting pathways activating ataxia-telangiectasia mutated (ATM) in response to DNA damage. Cancer Res. PMID 14695167
- Varon R et al. (2001) Mutations in the Nijmegen Breakage Syndrome gene (NBS1) in childhood acute lymphoblastic leukemia (ALL). Cancer Res. PMID 11325820
- Fu Z et al. (2008) Plk1-dependent phosphorylation of FoxM1 regulates a transcriptional programme required for mitotic progression. Nat Cell Biol. PMID 19160488
- Warmerdam DO et al. (2010) Dealing with DNA damage: relationships between checkpoint and repair pathways. Mutat Res. PMID 20006736
- Khanna KK et al. (1993) Ionizing radiation and UV induction of p53 protein by different pathways in ataxia-telangiectasia cells. Oncogene. PMID 8247533
- Meetei AR et al. (2003) A multiprotein nuclear complex connects Fanconi anemia and Bloom syndrome. Mol Cell Biol. PMID 12724401
- Ye H et al. (2002) Distinct molecular mechanism for initiating TRAF6 signalling. Nature. PMID 12140561
- Yusufzai T et al. (2008) HARP is an ATP-driven annealing helicase. Science. PMID 18974355
- Gerhardt J et al. (2015) Human DNA helicase B interacts with the replication initiation protein Cdc45 and facilitates Cdc45 binding onto chromatin. Exp Cell Res. PMID 25933514
- Yamane K et al. (2003) Both DNA topoisomerase II-binding protein 1 and BRCA1 regulate the G2-M cell cycle checkpoint. Cancer Res. PMID 12810625
- Singh N et al. (2012) Dual recognition of phosphoserine and phosphotyrosine in histone variant H2A.X by DNA damage response protein MCPH1. PNAS. PMID 22908299
- Sleeth KM et al. (2007) RPA mediates recombination repair during replication stress and is displaced from DNA by checkpoint signalling in human cells. J Mol Biol. PMID 17765923
- Shimada N et al. (2008) Modulation of M2-type pyruvate kinase activity by the cytoplasmic PML tumor suppressor protein. Genes Cells. PMID 18298799
- Yang XH et al. (2006) Checkpoint and coordinated cellular responses to DNA damage. Results Probl Cell Differ. PMID 16903208
- Ranuncolo SM et al. (2007) Bcl-6 mediates the germinal center B cell phenotype and lymphomagenesis through transcriptional repression of the DNA-damage sensor ATR. Nat Immunol. PMID 17558410
- Ikegami T et al. (1998) Solution structure of the DNA- and RPA-binding domain of the human repair factor XPA. Nat Struct Biol. PMID 9699634
- Zhang AH et al. (2002) Molecular cloning of a splicing variant of human RECQL helicase. Biochem Biophys Res Commun. PMID 12419324
- Myers JS et al. (2006) Rapid activation of ATR by ionizing radiation requires ATM and Mre11. J Biol Chem. PMID 16431910
- Guo Z et al. (2010) Methylation of FEN1 suppresses nearby phosphorylation and facilitates PCNA binding. Nat Chem Biol. PMID 20729856
- Morgan MA et al. (2015) Molecular Pathways: Overcoming Radiation Resistance by Targeting DNA Damage Response Pathways. Clin Cancer Res. PMID 26133775
- Wong RW et al. (2008) Cohesin subunit SMC1 associates with mitotic microtubules at the spindle pole. Proc Natl Acad Sci USA. PMID 18832153
- Sone T et al. (2004) Sem1p is a novel subunit of the 26 S proteasome from Saccharomyces cerevisiae. J Biol Chem. PMID 15117943
- Huen MS et al. (2007) RNF8 transduces the DNA-damage signal via histone ubiquitylation and checkpoint protein assembly. Cell. PMID 18001825
- Zhao H et al. (2001) ATR-mediated checkpoint pathways regulate phosphorylation and activation of human Chk1. Mol Cell Biol. PMID 11390642
- Singh N et al. (2012) Molecular basis for the association of microcephalin (MCPH1) protein with the cell division cycle protein 27 (Cdc27) subunit of the anaphase-promoting complex. JBC. PMID 22139841
- Strebhardt K (2010) Multifaceted polo-like kinases: drug targets and antitargets for cancer therapy. Nat Rev Drug Discov. PMID 20671765
- Haahr P et al. (2016) Activation of the ATR kinase by the RPA-binding protein ETAA1. Nat Cell Biol. PMID 27723717
- Kadyrov FA et al. (2006) Endonucleolytic function of MutLalpha in human mismatch repair. Cell. PMID 16873062
- de Winter JP et al. (2000) The Fanconi anemia protein FANCF forms a nuclear complex with FANCA, FANCC and FANCG. Hum Mol Genet. PMID 11063725
- Rauen M et al. (2000) The human checkpoint protein hRad17 interacts with the PCNA-like proteins hRad1, hHus1, and hRad9. J Biol Chem. PMID 10884395
- Carracedo A et al. (2011) The nuclear bodies inside out: PML conquers the cytoplasm. Curr Opin Cell Biol. PMID 21501958
- Spengler ML et al. (2008) Phosphorylation mediates Sp1 coupled activities of proteolytic processing, desumoylation and degradation. Cell Cycle. PMID 18239466
- Kim KJ et al. (2008) Determination of three-dimensional structure and residues of the novel tumor suppressor AIMP3/p18 required for the interaction with ATM. J Biol Chem. PMID 18343821
- Shell SM et al. (2009) Checkpoint kinase ATR promotes nucleotide excision repair of UV-induced DNA damage via physical interaction with xeroderma pigmentosum group A. J Biol Chem. PMID 19586908
- Lehner CF et al. (1990) The roles of Drosophila cyclins A and B in mitotic control. Cell. PMID 2139805
- Doré AS et al. (2009) Crystal structure of the rad9-rad1-hus1 DNA damage checkpoint complex--implications for clamp loading and regulation. Mol Cell. PMID 19446481
- Lin WC et al. (2001) Selective induction of E2F1 in response to DNA damage, mediated by ATM-dependent phosphorylation. Genes Dev. PMID 11459832
- Sharma S et al. (2005) Biochemical analysis of the DNA unwinding and strand annealing activities catalyzed by human RECQ1. J Biol Chem. PMID 15899892
- Dong Y et al. (2003) Regulation of BRCC, a holoenzyme complex containing BRCA1 and BRCA2, by a signalosome-like subunit and its role in DNA repair. Mol Cell. PMID 14636569
- Bomgarden RD et al. (2004) A novel protein activity mediates DNA binding of an ATR-ATRIP complex. J Biol Chem. PMID 14724280
- Medema RH et al. (2012) Checkpoint control and cancer. Oncogene. PMID 21963855
- Cui S et al. (2004) Analysis of the unwinding activity of the dimeric RECQ1 helicase in the presence of human replication protein A. Nucleic Acids Res. PMID 15096578
- Sun X et al. (2002) Functional alterations of human exonuclease 1 mutants identified in atypical hereditary nonpolyposis colorectal cancer syndrome. Cancer Res. PMID 12414623
- Rendtlew Danielsen JM et al. (2009) HCLK2 is required for activity of the DNA damage response kinase ATR. J Biol Chem. PMID 19097996
- Tremblay CS et al. (2008) HES1 is a novel interactor of the Fanconi anemia core complex. Blood. PMID 18550849
- Yamanaka K et al. (2010) Novel enzymatic function of DNA polymerase nu in translesion DNA synthesis past major groove DNA-peptide and DNA-DNA cross-links. Chem Res Toxicol. PMID 20102227
- Ward IM et al. (2003) Accumulation of checkpoint protein 53BP1 at DNA breaks involves its binding to phosphorylated histone H2AX. J Biol Chem. PMID 12697768
- Niiya F et al. (2006) Phosphorylation of the cytokinesis regulator ECT2 at G2/M phase stimulates association of the mitotic kinase Plk1 and accumulation of GTP-bound RhoA. Oncogene. PMID 16247472
- Chen X et al. (2006) BRCC36 is essential for ionizing radiation-induced BRCA1 phosphorylation and nuclear foci formation. Cancer Res. PMID 16707425
- Kagawa W et al. (2001) Homologous pairing promoted by the human Rad52 protein. J Biol Chem. PMID 11454867
- Bochkarev A et al. (1997) Structure of the single-stranded-DNA-binding domain of replication protein A bound to DNA. Nature. PMID 8990123
- Bartek J et al. (2003) Chk1 and Chk2 kinases in checkpoint control and cancer. Cancer Cell. PMID 12781359
- Varon R et al. (1998) Nibrin, a novel DNA double-strand break repair protein, is mutated in Nijmegen breakage syndrome. Cell. PMID 9590180
- Oh W et al. (2009) PML-IV functions as a negative regulator of telomerase by interacting with TERT. J Cell Sci. PMID 19567472
- Zecevic A et al. (2009) WRN helicase promotes repair of DNA double-strand breaks caused by aberrant mismatch repair of chromium-DNA adducts. Cell Cycle. PMID 19652551
- Bermudez VP et al. (2003) Loading of the human 9-1-1 checkpoint complex onto DNA by the checkpoint clamp loader hRad17-replication factor C complex in vitro. Proc Natl Acad Sci U S A. PMID 12578958
- Caestecker KW et al. (2013) The role of BRCA1 in DNA double-strand repair: past and present. Exp Cell Res. PMID 23200932
- Sapountzi V et al. (2006) Cellular functions of TIP60. Int J Biochem Cell Biol. PMID 16698308
- Jackson P et al. (1994) Transcriptional regulation of the PCNA promoter by p53. Biochem Biophys Res Commun. PMID 7915517
- Hydbring P et al. (2010) Phosphorylation by Cdk2 is required for Myc to repress Ras-induced senescence in cotransformation. Proc Natl Acad Sci U S A. PMID 19966300
- Drost M et al. (2010) A cell-free assay for the functional analysis of variants of the mismatch repair protein MLH1. Hum Mutat. PMID 20020535
- Oshimori N et al. (2006) The Plk1 target Kizuna stabilizes mitotic centrosomes to ensure spindle bipolarity. Nat Cell Biol. PMID 16980960
- Tréand C et al. (2006) Requirement for SWI/SNF chromatin-remodeling complex in Tat-mediated activation of the HIV-1 promoter. EMBO J. PMID 16601680
- Seifert M et al. (2008) The DNA-mismatch repair enzyme hMSH2 modulates UV-B-induced cell cycle arrest and apoptosis in melanoma cells. J Invest Dermatol. PMID 17611581
- Wilson DM 3rd et al. (1998) Hex1: a new human Rad2 nuclease family member with homology to yeast exonuclease 1. Nucleic Acids Res. PMID 9685493
- Kemp MG et al. (2010) An alternative form of replication protein a expressed in normal human tissues supports DNA repair. J Biol Chem. PMID 19996105
- Sadhu K et al. (1990) Human homolog of fission yeast cdc25 mitotic inducer is predominantly expressed in G2. Proc Natl Acad Sci USA. PMID 2195549
- Temmerman ST et al. (2006) Impaired dendritic-cell function in ectodermal dysplasia with immune deficiency is linked to defective NEMO ubiquitination. Blood. PMID 16794254
- Hirai I et al. (2004) Human hRad1 but not hRad9 protects hHus1 from ubiquitin-proteasomal degradation. Oncogene. PMID 15122316
- Toueille M et al. (2004) The human Rad9/Rad1/Hus1 damage sensor clamp interacts with DNA polymerase beta and increases its DNA substrate utilisation efficiency: implications for DNA repair. Nucleic Acids Res. PMID 15314187
- Zhong S et al. (2000) Promyelocytic leukemia protein (PML) and Daxx participate in a novel nuclear pathway for apoptosis. J Exp Med. PMID 10684855
- Lee DH et al. (2010) A PP4 phosphatase complex dephosphorylates RPA2 to facilitate DNA repair via homologous recombination. Nat Struct Mol Biol. PMID 20154705
- Deffenbaugh AM et al. (2002) Characterization of common BRCA1 and BRCA2 variants. Genet Test. PMID 12215251
- Langland G et al. (2002) The BLM helicase is necessary for normal DNA double-strand break repair. Cancer Res. PMID 12019152
- Yan Z et al. (2002) RAP80, a novel nuclear protein that interacts with the retinoid-related testis-associated receptor. J Biol Chem. PMID 12080054
- Yin J et al. (2005) BLAP75, an essential component of Bloom's syndrome protein complexes that maintain genome integrity. EMBO J. PMID 15775963
- Lee JH et al. (2007) Stabilization and activation of p53 induced by Cdk5 contributes to neuronal cell death. J Cell Sci. PMID 17591690
- Ramamoorthy M et al. (2013) The RecQ helicase RECQL5 participates in psoralen-induced interstrand cross-link repair. Carcinogenesis. PMID 23715498
- Komatsu K et al. (2000) PCNA interacts with hHus1/hRad9 in response to DNA damage and replication inhibition. Oncogene. PMID 11077446
- Xiao Z et al. (2003) Chk1 mediates S and G2 arrests through Cdc25A degradation in response to DNA-damaging agents. J Biol Chem. PMID 12676925
- Lo YC et al. (2009) Structural basis for recognition of diubiquitins by NEMO. Mol Cell. PMID 19185524
- Jacobs DM et al. (1999) Human replication protein A: global fold of the N-terminal RPA-70 domain reveals a basic cleft and flexible C-terminal linker. J Biomol NMR. PMID 10526407
- Tewari M et al. (1995) Yama/CPP32 beta, a mammalian homolog of CED-3, is a CrmA-inhibitable protease that cleaves the death substrate poly(ADP-ribose) polymerase. Cell. PMID 7774019
- Zhao S et al. (2000) Functional link between ataxia-telangiectasia and Nijmegen breakage syndrome gene products. Nature. PMID 10839544
- Reinemund J et al. (2009) Poly(ADP-ribose) polymerase-1 (PARP-1) transcriptionally regulates angiotensin AT2 receptor (AT2R) and AT2R binding protein (ATBP) genes. Biochem Pharmacol. PMID 19344625
- Mordes DA et al. (2008) TopBP1 activates ATR through ATRIP and a PIKK regulatory domain. Genes Dev. PMID 18519640
- Hejna J et al. (2007) The hSNM1 protein is a DNA 5'-exonuclease. Nucleic Acids Res. PMID 17804464
- Carney JP et al. (1998) The hMre11/hRad50 protein complex and Nijmegen breakage syndrome: linkage of double-strand break repair to the cellular DNA damage response. Cell. PMID 9590181
- Miki Y et al. (1996) Mutation analysis in the BRCA2 gene in primary breast cancers. Nat Genet. PMID 8640237
- Terret ME et al. (2009) Cohesin acetylation speeds the replication fork. Nature. PMID 19907496
- Futreal PA et al. (1994) BRCA1 mutations in primary breast and ovarian carcinomas. Science. PMID 7939630
- Chen J et al. (2005) Regulating SWI/SNF subunit levels via protein-protein interactions and proteasomal degradation: BAF155 and BAF170 limit expression of BAF57. Mol Cell Biol. PMID 16199878
- Wright JA et al. (1998) Protein kinase mutants of human ATR increase sensitivity to UV and ionizing radiation and abrogate cell cycle checkpoint control. Proc Natl Acad Sci U S A. PMID 9636169
- Kadoch C et al. (2013) Reversible disruption of mSWI/SNF (BAF) complexes by the SS18-SSX oncogenic fusion in synovial sarcoma. Cell. PMID 23540691
- Szambowska A et al. (2014) DNA binding properties of human Cdc45 suggest a function as molecular wedge for DNA unwinding. Nucleic Acids Res. PMID 24293646
- Grudic A et al. (2007) Replication protein A prevents accumulation of single-stranded telomeric DNA in cells that use alternative lengthening of telomeres. Nucleic Acids Res. PMID 17959650
- Doil C et al. (2009) RNF168 binds and amplifies ubiquitin conjugates on damaged chromosomes to allow accumulation of repair proteins. Cell. PMID 19203579
- Lancaster JM et al. (1996) BRCA2 mutations in primary breast and ovarian cancers. Nat Genet. PMID 8640235
- Ma Y et al. (2004) A biochemically defined system for mammalian nonhomologous DNA end joining. Mol Cell. PMID 15574326
- Rotman G et al. (1997) Ataxia-telangiectasia: is ATM a sensor of oxidative damage and stress? Bioessays. PMID 9363685
- Bessho T et al. (2000) Human DNA damage checkpoint protein hRAD9 is a 3' to 5' exonuclease. J Biol Chem. PMID 10713044
- Cordier F et al. (2009) The zinc finger of NEMO is a functional ubiquitin-binding domain. J Biol Chem. PMID 19033441
- Soubeyrand S et al. (2003) Threonines 2638/2647 in DNA-PK are essential for cellular resistance to ionizing radiation. Cancer Res. PMID 12649176
- Garcia-Higuera I et al. (1999) Fanconi anemia proteins FANCA, FANCC, and FANCG/XRCC9 interact in a functional nuclear complex. Mol Cell Biol. PMID 10373536
- Savitsky K et al. (1995) A single ataxia telangiectasia gene with a product similar to PI-3 kinase. Science. PMID 7792600
- Gong Z et al. (2011) E3 ligase RFWD3 participates in replication checkpoint control. J Biol Chem. PMID 21504906
- Trimborn M et al. (2004) Mutations in microcephalin cause aberrant regulation of chromosome condensation. Am J Hum Genet. PMID 15199523
- Neganova I et al. (2011) An important role for CDK2 in G1 to S checkpoint activation and DNA damage response in human embryonic stem cells. Stem Cells. PMID 21319273
- Unsal-Kaçmaz K et al. (2004) Quaternary structure of ATR and effects of ATRIP and replication protein A on its DNA binding and kinase activities. Mol Cell Biol. PMID 14729973
- Qiu J et al. (1999) Human exonuclease 1 functionally complements its yeast homologues in DNA recombination, RNA primer removal, and mutation avoidance. J Biol Chem. PMID 10364235
- Whitfield WG et al. (1990) The A- and B-type cyclins of Drosophila are accumulated and destroyed in temporally distinct events that define separable phases of the G2-M transition. EMBO J. PMID 2142452
- Eichinger CS et al. (2011) 9-1-1: PCNA's specialized cousin. Trends Biochem Sci. PMID 21978893
- Kang TH et al. (2010) Circadian control of XPA and excision repair of cisplatin-DNA damage by cryptochrome and HERC2 ubiquitin ligase. Proc Natl Acad Sci U S A. PMID 20304803
- Doherty KM et al. (2005) RECQ1 helicase interacts with human mismatch repair factors that regulate genetic recombination. J Biol Chem. PMID 15886194
- Thorslund T et al. (2010) The breast cancer tumor suppressor BRCA2 promotes the specific targeting of RAD51 to single-stranded DNA. Nat Struct Mol Biol. PMID 20729858
- Saville MK et al. (2004) Regulation of p53 by the ubiquitin-conjugating enzymes UbcH5B/C in vivo. J Biol Chem. PMID 15280377
- Zhang S et al. (2008) PCNA is ubiquitinated by RNF8. Cell Cycle. PMID 18948756
- Stucki M et al. (2006) gammaH2AX and MDC1: anchoring the DNA-damage-response machinery to broken chromosomes. DNA Repair (Amst). PMID 16531125
- Harbour JW et al. (1999) Cdk phosphorylation triggers sequential intramolecular interactions that progressively block Rb functions as cells move through G1. Cell. PMID 10499802
- LeRoy G et al. (2005) Identification of RecQL1 as a Holliday junction processing enzyme in human cell lines. Nucleic Acids Res. PMID 16260474
- Kitao S et al. (1998) Cloning of two new human helicase genes of the RecQ family: biological significance of multiple species in higher eukaryotes. Genomics. PMID 9878247
- Brown NR et al. (2007) Cyclin B and cyclin A confer different substrate recognition properties on CDK2. Cell Cycle. PMID 17495531
- Alpi AF et al. (2008) Mechanistic insight into site-restricted monoubiquitination of FANCD2 by Ube2t, FANCL, and FANCI. Mol Cell. PMID 19111657
- Kassube SA et al. (2013) Structural mimicry in transcription regulation of human RNA polymerase II by the DNA helicase RECQL5. Nat Struct Mol Biol. PMID 23748380
- Rual JF et al. (2005) Towards a proteome-scale map of the human protein-protein interaction network. Nature. PMID 16189514
- Brown KD et al. (1997) The ataxia-telangiectasia gene product, a constitutively expressed nuclear protein that is not up-regulated following genome damage. Proc Natl Acad Sci USA. PMID 9050866
- Ding C et al. (2011) Quantitative analysis of cohesin complex stoichiometry and SMC3 modification-dependent protein interactions. J Proteome Res. PMID 21699228
- He Z et al. (1995) RPA involvement in the damage-recognition and incision steps of nucleotide excision repair. Nature. PMID 7700386
- Chini CC et al. (2003) Human claspin is required for replication checkpoint control. J Biol Chem. PMID 12766152
- Aboussekhra A et al. (1995) Mammalian DNA nucleotide excision repair reconstituted with purified protein components. Cell. PMID 7697716
- Bradley MO (1981) Double-strand breaks in DNA caused by repair of damage due to ultraviolet light. J Supramol Struct Cell Biochem. PMID 6273595
- Bidou L et al. (2012) Sense from nonsense: therapies for premature stop codon diseases. Trends Mol Med. PMID 23083810
- de Jager M et al. (2002) DNA end-binding specificity of human Rad50/Mre11 is influenced by ATP. Nucleic Acids Res. PMID 12384589
- Marathi UK et al. (1998) RAD1, a human structural homolog of the Schizosaccharomyces pombe RAD1 cell cycle checkpoint gene. Genomics. PMID 9828139
- Taniguchi T et al. (2002) S-phase-specific interaction of the Fanconi anemia protein, FANCD2, with BRCA1 and RAD51. Blood. PMID 12239151
- Noll A et al. (2006) The mitotic phosphatase cdc25C at the Golgi apparatus. Biochem Biophys Res Commun. PMID 17097061
- Mäkiniemi M et al. (2001) BRCT domain-containing protein TopBP1 functions in DNA replication and damage response. J Biol Chem. PMID 11395493
- Keegan KS et al. (1996) The Atr and Atm protein kinases associate with different sites along meiotically pairing chromosomes. Genes Dev. PMID 8843195
- Musio A et al. (2005) SMC1 involvement in fragile site expression. Hum Mol Genet. PMID 15640246
- Roots R et al. (1989) The influence of radiation quality on the formation of DNA breaks. Adv Space Res. PMID 11537315
- Dantzer F et al. (1998) Functional association of poly(ADP-ribose) polymerase with DNA polymerase alpha-primase complex: a link between DNA strand break detection and DNA replication. Nucleic Acids Res. PMID 9518481
- Ziółkowska-Suchanek I et al. (2013) The MRN protein complex genes: MRE11 and RAD50 and susceptibility to head and neck cancers. Mol Cancer. PMID 24079363
- Dray E et al. (2010) Enhancement of RAD51 recombinase activity by the tumor suppressor PALB2. Nat Struct Mol Biol. PMID 20871616
- Kawabe T et al. (2000) Differential regulation of human RecQ family helicases in cell transformation and cell cycle. Oncogene. PMID 11032027
- Yuan J et al. (2002) Cooperative phosphorylation including the activity of polo-like kinase 1 regulates the subcellular localization of cyclin B1. Oncogene. PMID 12447691
- Matsuoka S et al. (1998) Linkage of ATM to cell cycle regulation by the Chk2 protein kinase. Science. PMID 9836640
- Maréchal A et al. (2014) PRP19 transforms into a sensor of RPA-ssDNA after DNA damage and drives ATR activation via a ubiquitin-mediated circuitry. Mol Cell. PMID 24332808
- Iaccarino I et al. (1998) hMSH2 and hMSH6 play distinct roles in mismatch binding and contribute differently to the ATPase activity of hMutSalpha. EMBO J. PMID 9564049
- Kaygun H et al. (2005) Regulated degradation of replication-dependent histone mRNAs requires both ATR and Upf1. Nat Struct Mol Biol. PMID 16086026
- Fernandez-Capetillo O et al. (2003) Focusing on foci: H2AX and the recruitment of DNA-damage response factors. Cell Cycle. PMID 12963833
- You Z et al. (2009) CtIP links DNA double-strand break sensing to resection. Mol Cell. PMID 20064462
- Taniguchi T et al. (2002) Convergence of the fanconi anemia and ataxia telangiectasia signaling pathways. Cell. PMID 12086603
- Stiff T et al. (2005) Nbs1 is required for ATR-dependent phosphorylation events. EMBO J. PMID 15616588
- Turowski P et al. (2003) Functional cdc25C dual-specificity phosphatase is required for S-phase entry in human cells. Mol Biol Cell. PMID 12857880
- Liu S et al. (2013) Nek1 kinase associates with ATR-ATRIP and primes ATR for efficient DNA damage signaling. Proc Natl Acad Sci U S A. PMID 23345434
- Temime-Smaali N et al. (2008) Topoisomerase IIIalpha is required for normal proliferation and telomere stability in alternative lengthening of telomeres. EMBO J. PMID 18418389
- Taleei R et al. . PMID 25813721
- Gilmore-Hebert M et al. (2010) Interactions of ErbB4 and Kap1 connect the growth factor and DNA damage response pathways. Mol Cancer Res. PMID 20858735
- Mladenov E et al. (2011) Induction and repair of DNA double strand breaks: the increasing spectrum of non-homologous end joining pathways. Mutat Res. PMID 21329706
- Oluwagbemiga LA et al. (2012) Seventeen years after BRCA1: what is the BRCA mutation status of the breast cancer patients in Africa? - a systematic review. Springerplus. PMID 23519070
- Park JY et al. (2008) Identification of a novel human Rad51 variant that promotes DNA strand exchange. Nucleic Acids Res. PMID 18417535
- Ramamoorthy M et al. (2012) RECQL5 cooperates with Topoisomerase II alpha in DNA decatenation and cell cycle progression. Nucleic Acids Res. PMID 22013166
- Arimoto K et al. (2010) Polyubiquitin conjugation to NEMO by triparite motif protein 23 (TRIM23) is critical in antiviral defense. Proc Natl Acad Sci U S A. PMID 20724660
- Kao J et al. (2006) gamma-H2AX as a therapeutic target for improving the efficacy of radiation therapy. Curr Cancer Drug Targets. PMID 16712457
- Honda M et al. (2011) Tyrosine phosphorylation enhances RAD52-mediated annealing by modulating its DNA binding. EMBO J. PMID 21804533
- Flaman JM et al. (1996) The human tumour suppressor gene p53 is alternatively spliced in normal cells. Oncogene. PMID 8632903
- White DE et al. (2006) KAP1, a novel substrate for PIKK family members, colocalizes with numerous damage response factors at DNA lesions. Cancer Res. PMID 17178852
- Mascle X et al. (2003) Point mutations in BCL6 DNA-binding domain reveal distinct roles for the six zinc fingers. Biochem Biophys Res Commun. PMID 12504096
- Pollok S et al. (2007) Human Cdc45 is a proliferation-associated antigen. FEBS J. PMID 17608804
- Brandt PD et al. (2006) The Rad9 protein enhances survival and promotes DNA repair following exposure to ionizing radiation. Biochem Biophys Res Commun. PMID 16814252
- Guo A et al. (2000) The function of PML in p53-dependent apoptosis. Nat Cell Biol. PMID 11025664
- Lin YL et al. (1998) The evolutionarily conserved zinc finger motif in the largest subunit of human replication protein A is required for DNA replication and mismatch repair but not for nucleotide excision repair. J Biol Chem. PMID 9430682
- Jowsey P et al. (2007) Characterisation of the sites of DNA damage-induced 53BP1 phosphorylation catalysed by ATM and ATR. DNA Repair(Amst). PMID 17553757
- Raymond AC et al. (2004) Analysis of human tyrosyl-DNA phosphodiesterase I catalytic residues. J Mol Biol. PMID 15111055
- Okuda M et al. (2000) Nucleophosmin/B23 is a target of CDK2/cyclin E in centrosome duplication. Cell. PMID 11051553
- Lukas C et al. . PMID 15201865
- Davies DR et al. (2002) Insights into substrate binding and catalytic mechanism of human tyrosyl-DNA phosphodiesterase (Tdp1) from vanadate and tungstate-inhibited structures. J Mol Biol. PMID 12470949
- Zou L et al. (2003) Sensing DNA damage through ATRIP recognition of RPA-ssDNA complexes. Science. PMID 12791985
- Sigurdsson S et al. (2002) Homologous DNA pairing by human recombination factors Rad51 and Rad54. J Biol Chem. PMID 12205100
- Pomerening JR et al. (2008) Rapid cycling and precocious termination of G1 phase in cells expressing CDK1AF. Mol Biol Cell. PMID 18480403
- Iwahori S et al. (2008) Identification of phosphorylation sites on transcription factor Sp1 in response to DNA damage and its accumulation at damaged sites. Cell Signal. PMID 18619531
- Buisson R et al. (2014) Breast cancer proteins PALB2 and BRCA2 stimulate polymerase η in recombination-associated DNA synthesis at blocked replication forks. Cell Rep. PMID 24485656
- Zhong H et al. (2005) Rad50 depletion impacts upon ATR-dependent DNA damage responses. Hum Mol Genet. PMID 16087684
- Friedman JR et al. (1996) KAP-1, a novel corepressor for the highly conserved KRAB repression domain. Genes Dev. PMID 8769649
- Stewart GS et al. (2003) MDC1 is a mediator of the mammalian DNA damage checkpoint. Nature. PMID 12607005
- Wang AT et al. (2015) A Dominant Mutation in Human RAD51 Reveals Its Function in DNA Interstrand Crosslink Repair Independent of Homologous Recombination. Mol Cell. PMID 26253028
- Fu C et al. (2005) Stabilization of PML nuclear localization by conjugation and oligomerization of SUMO-3. Oncogene. PMID 15940266
- Zhang X et al. (2004) Artemis is a phosphorylation target of ATM and ATR and is involved in the G2/M DNA damage checkpoint response. Mol Cell Biol. PMID 15456891
- Lavin MF et al. (2015) ATM-Dependent Phosphorylation of All Three Members of the MRN Complex: From Sensor to Adaptor. Biomolecules. PMID 26512707
- Ji JY et al. (2004) Both cyclin B levels and DNA-replication checkpoint control the early embryonic mitoses in Drosophila. Development. PMID 14681192
- Trujillo KM et al. (1998) Nuclease activities in a complex of human recombination and DNA repair factors Rad50, Mre11, and p95. J Biol Chem. PMID 9705271
- Tan Y et al. (2007) Chk2 mediates stabilization of the FoxM1 transcription factor to stimulate expression of DNA repair genes. Mol Cell Biol. PMID 17101782
- Park MS et al. (1996) Physical interaction between human RAD52 and RPA is required for homologous recombination in mammalian cells. J Biol Chem. PMID 8702565
- Yavuzer U et al. (1998) DNA end-independent activation of DNA-PK mediated via association with the DNA-binding protein C1D. Genes Dev. PMID 9679063
- De Boer L et al. (2008) Cyclin A/cdk2 coordinates centrosomal and nuclear mitotic events. Oncogene. PMID 18372919
- Graser S et al. (2007) Cep164, a novel centriole appendage protein required for primary cilium formation. J Cell Biol. PMID 17954613
- Islam MN et al. (2010) RecQL5 promotes genome stabilization through two parallel mechanisms--interacting with RNA polymerase II and acting as a helicase. Mol Cell Biol. PMID 20231364
- Potts PR et al. (2006) Human SMC5/6 complex promotes sister chromatid homologous recombination by recruiting the SMC1/3 cohesin complex to double-strand breaks. EMBO J. PMID 16810316
- Zheng L et al. (2009) MRE11 complex links RECQ5 helicase to sites of DNA damage. Nucleic Acids Res. PMID 19270065
- Morris JR et al. (2004) BRCA1 : BARD1 induces the formation of conjugated ubiquitin structures, dependent on K6 of ubiquitin, in cells during DNA replication and repair. Hum Mol Genet. PMID 14976165
- Huang J et al. (1999) The disappearance of cyclin B at the end of mitosis is regulated spatially in Drosophila cells. EMBO J. PMID 10205172
- McMahon LW et al. (1999) Human alpha spectrin II and the Fanconi anemia proteins FANCA and FANCC interact to form a nuclear complex. J Biol Chem. PMID 10551855
- Lucena R et al. (2005) ATR-FT-IR membrane-based sensor for integrated microliquid-liquid extraction and detection. Anal Chem. PMID 16285702
- Canman CE et al. (1998) Activation of the ATM kinase by ionizing radiation and phosphorylation of p53. Science. PMID 9733515
- Hanai R et al. (1996) Human TOP3: a single-copy gene encoding DNA topoisomerase III. Proc Natl Acad Sci U S A. PMID 8622991
- Avedisov SN et al. (2000) Roughex mediates G(1) arrest through a physical association with cyclin A. Mol Cell Biol. PMID 11027291
- Tsai HJ et al. (2006) Involvement of topoisomerase III in telomere-telomere recombination. J Biol Chem. PMID 16546998
- Jeffers LJ et al. (2008) Distinct BRCT domains in Mcph1/Brit1 mediate ionizing radiation-induced focus formation and centrosomal localization. Oncogene. PMID 17599047
- Garcia-Higuera I et al. (2001) Interaction of the Fanconi anemia proteins and BRCA1 in a common pathway. Mol Cell. PMID 11239454
- Paull TT et al. (1998) The 3' to 5' exonuclease activity of Mre 11 facilitates repair of DNA double-strand breaks. Mol Cell. PMID 9651580
- Interthal H et al. (2005) Human Tdp1 cleaves a broad spectrum of substrates, including phosphoamide linkages. J Biol Chem. PMID 16141202
- Moeslein FM et al. (1999) The CLK family kinases, CLK1 and CLK2, phosphorylate and activate the tyrosine phosphatase, PTP-1B. J Biol Chem. PMID 10480872
- Kaufmann WK (1995) Cell cycle checkpoints and DNA repair preserve the stability of the human genome. Cancer Metastasis Rev. PMID 7606819